CBSS-261591.3.peg.3916 (SEED subsystem)

Functional roles, each with the reactions it catalyses.

Arginase (EC 3.5.3.1)
  rxn00394: H2O + L-Arginine => Ornithine + Urea
Glucosamine--fructose-6-phosphate aminotransferase [isomerizing] (EC 2.6.1.16)
  rxn00555: L-Glutamine + D-fructose-6-phosphate <=> L-Glutamate + D-Glucosamine phosphate
Phosphoglucosamine mutase (EC 5.4.2.10)
  rxn01485: D-Glucosamine1-phosphate <=> D-Glucosamine phosphate
Butyrate kinase (EC 2.7.2.7)
  rxn01236: ATP + Butyrate <=> ADP + Butanoylphosphate
Phosphomannomutase (EC 5.4.2.8)
  rxn01329: D-mannose-6-phosphate <=> D-Mannose1-phosphate

Class: Clustering-based subsystems